Estrogen Receptor and Vascular Aging
Estrogen Receptor and Vascular Aging. Morgane Davezac, et al. Front Aging. 2021;2:727380. PMC9261451, F3

Respective role of ERαMISS and nuclear ERα in E2-mediated vascular protection in endothelial cells. Fixation of 17β-estradiol (E2) triggers conformational changes in ERα structure, leading to the recruitment of co-activators. Co-activators facilitate ERα binding to DNA and the recruitment of RNA polymerase (RNA pol III) which initiates transcription. In addition, ERα can localise to the plasma membrane after palmitoylation and mediates rapid membrane-initiated steroid signaling (ERαMISS) by interacting with different signaling pathway such as G protein, SRC, PI3K and eNOS. NO production and acceleration of endothelial healing in response to E2 depend on ERαMISS, while flow-mediated outward remodeling and prevention of atherosclerosis depend on nuclear ERα. Adapted from , , .
